BCL2L14 (Homo sapiens): relations recorded in Comparative Toxicogenomics Database
This database curates links between chemicals and genes. Its gene-to-gene pairs are inferred by rule, often only because both genes are linked to the same chemical, so the cited papers may not show a direct effect.

BCL2L14 is affected by 2,3,7,8-tetrachlorodibenzodioxine [PMID 19684285, 21570461, 22298810, 26377647]; 2-palmitoylglycerol [PMID 37199045]; 4-hydroxyphenyl retinamide [PMID 16570282, 28973697]; Aflatoxin B2 alpha [PMID 30157460]; Arsenic Trioxide [PMID 20458559, 24345465]; BKM120 [PMID 36139627]; CGP 52608 [PMID 28238834]; L-ascorbic acid [PMID 17639512]; aflatoxin B1 [PMID 30157460]; aristolochic acid A [PMID 33212167]; benzo[a]pyrene [PMID 27901495]; benzo[e]pyrene [PMID 30157460]; bisphenol A [PMID 31601247]; cadmium atom [PMID 35301059]; clozapine [PMID 34122009]; cycloheximide [PMID 19684285]; cyclosporin A [PMID 27989131]; entinostat [PMID 27188386]; hydrogen peroxide [PMID 20044591]; levonorgestrel [PMID 19074003]; methapyrilene [PMID 30157460]; nickel atom [PMID 24768652]; protein kinase inhibitor [PMID 28003376]; quercetin [PMID 17639512]; sanguinarine [PMID 24345465].
BCL2L14 is affected by sotorasib [PMID 36139627]; testosterone undecanoate [PMID 19074003]; trametinib [PMID 36139627]; valproic acid [PMID 23527032].
BCL2L14 is in a complex with RORA.